Possible Homo sapiens genes, matched automatically to the figure's text: APOB, TG, ACE, ACAT2

Caption: Schematic intracellular network required for lipid metabolism, Apo B biogenesis, and CM assembly in the enterocyte. Digestion takes place in the intestinal lumen where TGs, CEs, and GPs are hydrolyzed by pancreatic lipase, cholesterol esterase, and phospolipase A2, respectively. The lipolytic products (FA, 2-MG, FC, lyso-GP) are emulsified into mixed micelles by bile salts before their diffusion through the unstirred water layer. At the apical surface, they enter the enterocyte via passive diffusion when they are in high concentrations. However, protein transporters (e.g., FABPm) are required at weaker concentrations. Once inside the enterocyte, the lipolytic products are bound to cytoplasmic FABPs (I- and L-FABP) in order to migrate to the ER where they are reesterified by various enzymes: monoacylglycerol acyltransferase (MGAT) and diacylglycerol acyltransferase (DGAT) for the conversion of 2-MG to TG, ACAT-2 for the esterification of FC into CE, and an enzymatic system (glycerophosphate acyltransferase, phosphatidate phosphodiesterase, lyso-PC acyltransferase) for the production of GP. The synthesis of Apo B-48 and its interaction with MTP, a heterodimeric complex with the chaperone protein, protein disulfide isomerase (PDI), through the NH2-terminal domain, is essential for preCM assembly. This packaging process starts when the growing Apo B-48 polypeptide is cotranslationally lipidated by MTP in the lumen of the ER: the association of Apo B-48 with lipids is required not only to ensure proper initiation of folding, but also to prevent its destruction by the proteosomal degradation pathway. The formation of preCM transport vesicles is critical for the transport of the nascent lipoproteins to the Golgi, a process mediated by Sar1b GTPase. The maturation of preCMs is completed in the Golgi by addition of lipids and glycosylation of Apos, yielding a mature CM particle characterized by TG and CE in its core and FC, GP, and Apo B on its surface. Finally, CMs are released by the enterocyte into the intestinal lymph through exocytosis. MG, monoacylglycerol; FC, free cholesterol; I-FABP, intestinal-FABP; L-FABP, liver-FABP; PC, phosphatidylcholine.
Paper: Insights from human congenital disorders of intestinal lipid metabolism. Emile Levy. J Lipid Res. 2015 May;56(5):945-962. PMC4409285, F1
Pathway figure: Schematic intracellular network required for lipid metabolism, Apo B biogenesis, and CM assembly in the enterocyte
